Ligand: CASP8
Organism: Homo sapiens
Protein name: Caspase-8

Receptors in cell-cell communication lists:
- FADD (FAS-associated death domain protein): listed by Cellinker (via LIANA)
- FAS (Tumor necrosis factor receptor superfamily member 6): listed by Cellinker (via LIANA)